Complex: Endothelin receptor type B
Organism: Homo sapiens
Source: CORUM
Cell line: HEK293 cells
Purification: fluorescent resonance energy transfer
Reference: PMID 15838305
Endothelin-1 is a potent vasoactive peptide that exerts its action via endothelin-A (ETA) and endothelin-B (ETB) receptors. Endothelin-A and endothelin-B receptors exist as constitutive homodimers at the plasma membrane, which are not altered in the presence of agonists or antagonists (PMID: 15838305).
Synonyms: EDNRB homodimer
Functions: plasma membrane; G protein-coupled receptor signaling pathway; regulation of blood pressure; endothelin receptor signaling pathway
Drugs: Bosentan is a dual endothelin ETA and ETB receptor antagonist approved therapy for pulmonary artery hypertension (PAH) (PMID: 29226623).

Subunits (1):
- EDNRB (endothelin receptor type B): Endothelin receptor type B; 2 copies
